Ligand: M871
Type: peptide

Targets:
1. GAL1 receptor [GALR1] (antagonist; pKi 6.4; human)
2. GAL2 receptor [GALR2] (antagonist, selective; pKi 7.9; human)
3. GAL3 receptor [GALR3] (antagonist; pKi 5.0; human)